Iron-sulfur cluster biosynthesis in Pseudomonas aeruginosa (strain UCBPP-PA14)

Class: Cofactor biosynthesis

Member: Cysteine desulfurase IscS, gene iscS (PA14_14730), UniProt Q02RW8, EC 2.8.1.7
  (sulfur carrier)-H + L-cysteine = (sulfur carrier)-SH + L-alanine [RHEA:43892]
  Cofactors: pyridoxal 5'-phosphate
  Location: Cytoplasm
  Function: Master enzyme that delivers sulfur to a number of partners involved in Fe-S cluster assembly, tRNA modification or cofactor biosynthesis. Catalyzes the removal of elemental sulfur atoms from cysteine to produce alanine. Functions as a sulfur delivery protein for Fe-S cluster synthesis onto IscU, an Fe-S scaffold assembly protein, as well as other S acceptor proteins.
  Evidence for the pathway: by sequence model
